beta-D-glucosaminyl-(1->4)-N-acetyl-beta-D-glucosaminyl-(1->4)-N-acetyl-D-glucosamine + H2O = beta-D-glucosaminyl-(1->4)-N-acetyl-D-glucosamine + N-acetyl-D-glucosamine
Rhea reaction RHEA:88315

Participants:
- beta-D-glucosaminyl-(1->4)-N-acetyl-beta-D-glucosaminyl-(1->4)-N-acetyl-D-glucosamine: CHEBI:760560; formula C22H40N3O15, charge 1
- H2O [water]: CHEBI:15377; formula H2O, charge 0; SMILES O
- beta-D-glucosaminyl-(1->4)-N-acetyl-D-glucosamine [β-D-glucosaminyl-(1→4)-N-acetyl-D-glucosamine(1+)]: CHEBI:145478; formula C14H27N2O10, charge 1; SMILES CC(=O)N[C@H]1C(O)O[C@H](CO)[C@@H](O[C@@H]2O[C@H](CO)[C@@H](O)[C@H](O)[C@H]2[NH3+])[C@@H]1O
- N-acetyl-D-glucosamine: CHEBI:506227; formula C8H15NO6, charge 0; SMILES CC(=O)N[C@H]1C(O)O[C@H](CO)[C@@H](O)[C@@H]1O
Status: approved, chemically balanced.

Literature: PMID:41999891
